Delphinidin 3-O-sophoroside (cpd15023) in ModelSEED biochemistry

formula C27H30O17, charge 0, mass 624.0; SMILES [O-]c1cc(O)cc2[o+]c(-c3cc(O)c(O)c(O)c3)c(O[C@@H]3O[C@H](CO)[C@@H](O)[C@H](O)[C@H]3O[C@@H]3O[C@H](CO)[C@@H](O)[C@H](O)[C@H]3O)cc12; InChIKey UYLDMCQVSGIZMI-ROOKUYIKSA-N

KEGG C16307; MetaCyc CPD-7844

Formed in:
- UDP-glucose + Mirtillin <=> UDP + H+ + Delphinidin 3-O-sophoroside (rxn07669, EC 2.4.1.-)
- Mirtillin + UDP-GLUCOSE <=> UDP + H+ + Delphinidin 3-O-sophoroside (rxn24666, EC 2.4.1.-)